A KEGG ortholog group

Functional classification:
* KEGG Orthology (KO) > Brite Hierarchies > Protein families: genetic information processing > Chromosome and associated proteins
* Chromosome and associated proteins > Eukaryotic type > Centromeric chromatin formation proteins > Kinetochore proteins > KMN network proteins > MIS12 complex

The ortholog described above: kinetochore-associated protein DSN1
KEGG ortholog K11544
Symbol: DSN1

Genes in model organisms:
* Homo sapiens (human): DSN1
* Mus musculus (house mouse): Dsn1
* Rattus norvegicus (rat): Dsn1
* Danio rerio (zebrafish): dsn1

References:
* Obuse C et al. A conserved Mis12 centromere complex is linked to heterochromatic HP1 and outer kinetochore protein Zwint-1. Nat Cell Biol 6:1135-41 (2004) doi:10.1038/ncb1187
* Kline SL et al. The human Mis12 complex is required for kinetochore assembly and proper chromosome segregation. J Cell Biol 173:9-17 (2006) doi:10.1083/jcb.200509158
